EC 3.6.1.13: ADP-ribose diphosphatase (BRENDA) (part 5 of 5)
Reaction: ADP-D-ribose + H2O = AMP + D-ribose 5-phosphate

Temperature range:
- 37-75 °C (rate of hydrolysis of ADPribose is 15fold higher than at 37°C, incubations at higher temperatures are impractical because of the spontaneous hydrolysis of the substrate); Methanocaldococcus jannaschii [Sheikh 1998]

pI:
- 4.9; Mus musculus, Homo sapiens [Yang 2000]
- 4.9 (calculated); Deinococcus radiodurans [Goncalves 2009]
- 6; Synechococcus sp. [Okuda 2004]

Thermal stability:
- 80 °C (5 min, retains full activity); Methanocaldococcus jannaschii [Sheikh 1998]
- 85 °C (5 min, 30% loss of activity); Methanocaldococcus jannaschii [Sheikh 1998]

Storage:
- -20°C, no loss of activity after months; Homo sapiens [Kim 1998]

Crystal structure:
- complexed with 8-oxo-dGMP, 8-oxo-dGDP and 8-oxo-dADP, hanging drop vapor diffusion method, using 0.8 M NaH2PO4/1.2M K2HPO4 and 0.1 M acetate (pH 4.5), and 0.2M ammonium acetate, 35-40% (w/v) polyethylene glycol 3350 and 0.1 M sodium citrate (pH 6.2); Homo sapiens [Arimori 2011]
- crystal structures analysis of Ndx4 in the E-state obtained at 0.91 A resolution, PDB IDs are 2YVM, 1MP2, 1G0S, and 2DSB; Thermus thermophilus [Furuike 2016]
- crystallized in absence or presence of ADP-ribose by hanging-drop vapour-diffusion method. 1.5 A resolution from the apo form using synchrotron radiation and 2.0 A resolution from the complexed form. Both crystals belong to space group P3(1)21 or P3(2)21 and contain one molecule in the asymmetric unit; Thermus thermophilus [Yoshiba 2003]
- gadolinium derivative, to 2.0 A resolution. The crystal structure of DR2204 consists of the conserved alpha/beta/alpha sandwich fold typical of Nudix hydrolases, the Nudix box, residues 94-115, holding the alpha1 helix sits between two loops accessible to the solvent, while the other two helices, alpha2 and alpha3, lie on the other side of the central beta-sheet and participate in dimer-interface formation; Deinococcus radiodurans [Goncalves 2009]
- hanging-drop vapor diffusion at 18°C. The structure of the apo enzyme, the active enzyme and the complex with ADP-ribose are determined to 1.9 A, 2.7 A and 2.3 A, respectively. The Nudix motif residues, folded as a loop-helix-loop tailored for diphosphate hydrolysis, compose the catalytic center; Escherichia coli [Gabelli 2001]
- in apo form, in complex with ADP-D-ribose, and in complex with AMP with bound Mg2+, hanging drop vapor diffusion method, using 160 mM sodium acetate (pH 5.5), and 25% (w/v) 2-methyl-2,4-pentanediol, or 300 mM di-ammonium hydrogen citrate, 6% (w/v) n-propanol and 15% (w/v) polyethylene glycol 3350, or 200 mM sodium acetate, 100 mM Tris-HCl (pH 8.0) and 30% (w/v) polyethylene glycol 4000; Homo sapiens [Zha 2006]
- in complex with alpha,beta-methyleneadenosine diphosphoribose and 3 Mg2+ ions, hanging drop vapor diffusion method, using 250 mM sodium acetate, 100 mM Tris-HCl, pH 8.0, and 29% (w/v) polyethylene glycol 4000; Homo sapiens [Zha 2008]
- in complex with alpha,beta-methyleneadenosine diphosphoribose, sitting drop vapor diffusion method, using 18% (w/v) PEG 4000, 0.1 M sodium acetate buffer pH 5.3, 20% (w/v) glycerol, 0.2 M ammonium sulfate, at 20°C; Thermus thermophilus [Okazaki 2012]
- Ndx2 alone and in complex with Mg2+, with Mg2+ and AMP, and with Mg2+ and a nonhydrolyzable ADPR analogue, hanging-drop vapor diffusion method, 20 mg/ml protein in 20 mM Tris-HCl, pH 8.0, and 100 mM KCl, 0.001 ml of protein solution is mixed with the equal volume of reservoir solution and equilibrated against the reservoir, containing 0.1 M MES, pH 6.5, 0.16 M sodium acetate or magnesium acetate for the complexed enzyme, 14% PEG 8000, and 20% glycerol, at 20°C, soaking of crystals in 50 mM KAu(CN)2, X-ray diffraction structure determination and anaylsis at 2.0 A resolution, MAD phasing, model building, and refinement; Thermus thermophilus [Wakamatsu 2008]
- purified recombinant enzyme in complex with the product AMP and Mn2+ ions in its Nudix active site, sitting drop vapor diffusion method, 20°C, 0.001 ml of 15 mg/ml protein solution is mixed with an equal volume of reservoir solution containing 0.1 M Tris, pH 7.5, 200 mM MgCl2, and 19% PEG 3350, with or without 30 mM AMP, equilibration against the reservoir, X-ray diffraction structure determination and analysis at 2.3 A resolution, molecular replacement method; Francisella tularensis [Huang 2008]
- purified recombinant His-tagged enzyme in complex with co-purified NAD and diphosphate complexed in the NadM-domain active site, and with ADPR substrate complexed in the Nudix-domain, hanging drop vapor diffusion method, 0.0015 ml of 15 mg/ml protein solution is mixed with an equal volume of reservoir solution containing 100 mM Tris, pH 7.5, and 1.5 M Li2SO4, 20°C, 3 days to 2 weeks, X-ray diffraction structure determination and analysis at 2.6 A resolution, selenomethionyl MAD phasing method; Synechocystis sp. [Huang 2008]
- purified recombinant wild-type and truncated mutant NUDT5 in complex with a non-hydrolyzable ADPR analogue, alpha,beta-methyleneadenosine diphosphoribose, and three Mg2+ ions representing the transition state of the enzyme during catalysis, 20 mg/ml protein is incubated with 5 mM AMPCPR and 10 mM MgCl2 at 4 °C overnight, followed by hanging drop vapour diffusion method, wild-type enzyme in complex with AMPCPR, and truncation mutant DELTAhNUDT5 in complex with AMPCPR and Mg2+, 4 °C, mixing of equal volumes of the protein solution and the reservoir solution containing 250 mM NaAc, 100 mM Tris-HCl, pH 8.0, and 29% PEG 4000, ingle crystals of the plate-shape morphology grow after 1 month, X-ray diffraction structure determination and anaylsis at 2.0 A resolution, molecular modelling; Homo sapiens [Zha 2008]
- substrate docking on a homology model suggests possible interactions of ADP-ribose with seven residues located, with one exception (Cys253), either within the metallo-dependent phosphatases signature (Gln27, Asn110, His111), or in unique structural regions of the ADPRibase-Mn family: s2s3 (Phe37 and Arg43) and h7h8 (Phe210), around the active site entrance. Residue Phe37 is needed for ADP-ribose preference without catalytic effect. Arg43 is essential for catalysis. Cys253 is hindering for cADPR phosphohydrolase; Homo sapiens [Cabezas 2015]
- substrate-docking to zebrafish wild-type protein, and H97A mutant point to a role of His-97 in catalysis by orientation, and to a bidentate water bridging the dinuclear metal center as the potential nucleophile; Danio rerio [Rodrigues 2012]
- to 2.16 A resolution. The crystal structure shows an unusual asymmetric dimer, with three domains for each chain. The C-terminal domain harbors the nicotinamide mononucleotide deamidase activity. The N-terminal domain belongs to the COG1058 family and is associated with the ADP-ribose diphosphatase activity. The mechanism for the ADP-ribose diphosphatase reaction involves a rotation of the COG1058 domain dimer as part of the reaction cycle; Thermus thermophilus [Karuppiah 2014]
- Zn2+-bound enzyme, binary complex with ADPribose, ternary complex with Zn2+ and ADPribose, ternary complex with Gd3+ and ADPribose, product complex with AMP and Mg2+, product complex with ribose 5'-phosphate and Zn2+, mutant enzyme E82Q with ligands Mg2+ and SO42-, mutant enzyme E86Q with ligands Mg2+ and ADPribose, mutant enzyme E82Q with ligands Zn2+ and SO42-, mutant enzyme E86Q with ligands Zn2+ and ADPribose; Thermus thermophilus [Yoshiba 2004]

Cloning:
- expressed in Escherichia coli BL21(DE3) cells; Homo sapiens, Thermus thermophilus [Zha 2006, Okazaki 2012, Arimori 2011]
- expressed in Escherichia coli M15 cells; Homo sapiens [Ito 2011]
- expression as a thioredoxin fusion protein in Escherichia coli; Homo sapiens [Gasmi 1999]
- expression in Escherichia coli; Methanocaldococcus jannaschii, Homo sapiens, Deinococcus radiodurans [Sheikh 1998, Lin 2001, Goncalves 2009]
- expression in Escherichia coli, ADP-ribose pyrophosphatase Sll1054; Synechocystis sp. [Okuda 2005]
- expression in Escherichia coli, ADP-ribose pyrophosphatase Slr0920; Synechocystis sp. [Okuda 2005]
- expression in Escherichia coli, ADP-ribose pyrophosphatase Slr1134; Synechocystis sp. [Okuda 2005]
- expression in Escherichia coli, AtNUDT10; Arabidopsis thaliana [Ogawa 2005]
- expression in Escherichia coli, AtNUDT2; Arabidopsis thaliana [Ogawa 2005]
- expression in Escherichia coli, AtNUDT6; Arabidopsis thaliana [Ogawa 2005]
- expression in Escherichia coli, AtNUDT7; Arabidopsis thaliana [Ogawa 2005]
- expression of GST-tagged nezyme in Escherichia coli; Francisella tularensis [Huang 2008]
- expression of Ndx2 in Escherichia coli strain BL21(DE3); Thermus thermophilus [Wakamatsu 2008]
- expression of ORF38 as His6-tagged protein in Escherichia coli strain Bl21(DE3); Autographa californica multiple nucleopolyhedrovirus [Ge 2007]
- expression of the His-tagged enzyme in Escherichia coli strain Bl21; Synechocystis sp. [Huang 2008]
- gene ADPRM, cloned from liver, recombinant expression of GST-tagged wild-type and mutant enzymes in Escherichia coli strain BL21; Homo sapiens [Ribeiro 2018]
- gene AtNUDX7, overexpression of ADP-ribose/NADH pyrophosphohydrolase, AtNUDX7, in several Arabidopsis thaliana and Zea mays transgenic lines under control of the constitutive caulixadflower Mosaic virus 35S promoter and the strong constitutive Brachypodium distachyon pBdEF1a promoter, respectively, quantitative PCR expression analysis. Lines containing the pZmUBIL::AtNUDX7 overexpression construct have generally much lower expression levels than lines driven by the pBdEF1a promoter; Arabidopsis thaliana [Njuguna 2019]
- gene NUDT5, expression in murine J774A.1 macrophage cells, expression of His6-tagged NUDT5 in Escherichia coli strain BL21; Homo sapiens [Yu 2007]
- hexahistidine-tagged recombinant enzyme expressed in Escherichia coli; Mus musculus, Homo sapiens [Yang 2000]
- overexpression of wild-type and mutant enzymes; Homo sapiens [Zha 2008]
- overproduction in Escherichia coli; Thermus thermophilus [Yoshiba 2003]

Purification:
- acetaminophen-treated animals and controls; Rattus norvegicus [Ribeiro 1999]
- ADP-ribose pyrophosphatase Sll1054; Synechocystis sp. [Okuda 2005]
- ADP-ribose pyrophosphatase Slr0920; Synechocystis sp. [Okuda 2005]
- ADP-ribose pyrophosphatase Slr1134; Synechocystis sp. [Okuda 2005]
- ADPRibaseI, ADPribase II and ADPRibase-Mn; Rattus norvegicus [Canales 1995]
- ADPribose pyrophosphatase I; Rattus norvegicus [Ribeiro 1999]
- ammonium sulfate precipitation, Toyopearl Phenyl-650M column chromatography, and Q Sepharose column chromatography; Thermus thermophilus [Okazaki 2012]
- AtNUDT10; Arabidopsis thaliana [Ogawa 2005]
- AtNUDT2; Arabidopsis thaliana [Ogawa 2005]
- AtNUDT6; Arabidopsis thaliana [Ogawa 2005]
- AtNUDT7; Arabidopsis thaliana [Ogawa 2005]
- Ni-NTA column chromatography and Q-Sepharose column chromatography; Homo sapiens [Zha 2006]
- Ni-Sepharose 6 column chromatography, HisTrap column chromatography, and Superdex 75 gel filtration; Homo sapiens [Arimori 2011]
- partial; Rattus norvegicus, Artemia sp. [Bernet 1994, Fernandez 1996, Ribeiro 1999]
- recombinant enzyme; Mus musculus, Homo sapiens, Deinococcus radiodurans [Yang 2000, Goncalves 2009]
- recombinant GST-tagged enzyme from Escherichia coli by glutathione affinity chromatography, the tag is cleaved off by TEV protease, and the detagged protein is further purified by anion exchange chromatography; Francisella tularensis [Huang 2008]
- recombinant GST-tagged wild-type and mutant enzymes from Escherichia coli strain BL21 by glutathione affinity chromatography, proteolytic tag cleavage; Homo sapiens [Ribeiro 2018]
- recombinant His-tagged enzyme from Escherichia coli strain Bl21 by nickel affinity and anion exchange chromatography, and gel filtration; Synechocystis sp. [Huang 2008]
- recombinant His6-tagged enzyme from Escherichia coli strain BL21(DE3) by nickel affinity chromatography; Autographa californica multiple nucleopolyhedrovirus [Ge 2007]
- recombinant His6-tagged NUDT5 from Escherichia coli strain BL21 by nickel affinity chromatography; Homo sapiens [Yu 2007]
- recombinant Ndx2 from Escherichia coli strain BL21(DE3) by heat treatment at 70°C for 15 min and ion exchange chromatography; Thermus thermophilus [Wakamatsu 2008]
- Talon resin column chromatography; Homo sapiens [Ito 2011]

Names used:
- see also for EC 3.6.1.53; Homo sapiens [Ribeiro 2018]
- the enzyme belongs to the Nudix, nucleotide diphosphate X,pyrophosphatase superfamily; Autographa californica multiple nucleopolyhedrovirus [Ge 2007]
- the enzyme is a member of a superfamily of Nudix hydrolases; Homo sapiens [Yu 2007]
- adenosine 5'-diphosphosugar pyrophosphatase; Homo sapiens [Gasmi 1999]
- ADP-ribose hydrolase; Mus musculus [Rafty 2002]
- ADP-ribose pyrophosphatase; Escherichia coli, Mus musculus, Homo sapiens, Thermus thermophilus, Autographa californica multiple nucleopolyhedrovirus, Arabidopsis thaliana, Mycobacterium tuberculosis [Gabelli 2002, Yang 2000, Ooga 2005, Yu 2007, Zha 2008, Ge 2007, Ogawa 2009, Zha 2006, Arimori 2011, Furuike 2016]
- ADP-ribose pyrophosphatase Sll1054; Synechocystis sp. [Okuda 2005]
- ADP-ribose pyrophosphatase Slr0920; Synechocystis sp. [Okuda 2005]
- ADP-ribose pyrophosphatase Slr1134; Synechocystis sp. [Okuda 2005]
- ADP-ribose pyrophosphatase-I; Thermus thermophilus [Okazaki 2012]
- ADP-ribose/CDP-alcohol diphosphatase; Danio rerio, Homo sapiens [Rodrigues 2012, Ribeiro 2018]
- ADP-ribose/NADH pyrophosphohydrolase; Arabidopsis thaliana [Ishikawa 2010, Njuguna 2019]
- ADPR pyrophosphatase; Homo sapiens, Thermus thermophilus [Yu 2007, Wakamatsu 2008, Zha 2008]
- ADPRase; Escherichia coli, Thermus thermophilus, Homo sapiens, Autographa californica multiple nucleopolyhedrovirus [Gabelli 2002, Ooga 2005, Yu 2007, Wakamatsu 2008, Zha 2008, Ge 2007, Zha 2006, Arimori 2011]
- ADPRase-I; Homo sapiens, Thermus thermophilus [Yu 2007, Okazaki 2012]
- ADPRibase-Mn; Homo sapiens [Ribeiro 2018]
- Adprm; Danio rerio [Rodrigues 2012]
- AT4G12720 (locus name); Arabidopsis thaliana [Njuguna 2019]
- AtNUDT10; Arabidopsis thaliana [Ogawa 2005]
- AtNUDT2; Arabidopsis thaliana [Ogawa 2005]
- AtNUDT6; Arabidopsis thaliana [Ogawa 2005]
- AtNUDT7; Arabidopsis thaliana [Ogawa 2005]
- AtNUDX7; Arabidopsis thaliana [Njuguna 2019]
- cADPR phosphohydrolase; Homo sapiens [Ribeiro 2018]
- CinA; Thermus thermophilus [Karuppiah 2014]
- cyclic ADPR phosphohydrolase; Homo sapiens [Ribeiro 2018]
- DR2204; Deinococcus radiodurans [Goncalves 2009]
- EcADPRase; Escherichia coli [Furuike 2016]
- mNUDT5 protein; Mus musculus [Yang 2000]
- MT1739; Mycobacterium tuberculosis [Furuike 2016]
- MtADPRase; Mycobacterium tuberculosis [Furuike 2016]
- MutT/nudix family protein (UniProt); Mycobacterium tuberculosis [Furuike 2016]
- NadM-Nudix; Francisella tularensis, Synechocystis sp. [Huang 2008]
- Ndx2; Thermus thermophilus [Wakamatsu 2008, Furuike 2016]
- Ndx4; Thermus thermophilus [Okazaki 2012, Furuike 2016]
- NMN adenylyltransferase/ADP-ribose pyrophosphatase; Francisella tularensis, Synechocystis sp. [Huang 2008]
- Nudix hydrolase; Deinococcus radiodurans [Goncalves 2009]
- Nudix hydrolase 7; Arabidopsis thaliana [Ishikawa 2010, Njuguna 2019]
- NUDT5; Homo sapiens, Mus musculus [Yu 2007, Zha 2008, Ito 2011, Zha 2006, Rafty 2002, Arimori 2011, Furuike 2016]
- NUDT5 protein; Homo sapiens [Yang 2000]
- NUDT6; Homo sapiens [Debar 2023]
- NUDT9; Homo sapiens [Perraud 2003, Debar 2023]
- NUDT9 protein; Homo sapiens [Carloto 2006]
- NUDT9alpha protein; Homo sapiens [Lin 2001]
- NUDX2; Arabidopsis thaliana [Ogawa 2009]
- NUDX7; Arabidopsis thaliana [Ishikawa 2010]
- NuhA; Synechococcus sp. [Okuda 2004]
- submicromolar-K(m) ADP-ribose pyrophosphatase; Homo sapiens [Carloto 2006]
- TtADPRase; Thermus thermophilus [Furuike 2016]
- YSA1H; Homo sapiens [Gasmi 1999]
- zgc:64213; Danio rerio [Rodrigues 2012]

References:
[Bernet 1994] Bernet, D.; Pinto, R.M.; Costas, M.J.; Canales, J.; Cameselle, J.C. Rat liver mitochondrial ADP-ribose pyrophosphatase in the matrix space with low Km for free ADP-ribose (1994), Biochem. J., 299, 679-682.
[Sheikh 1998] Sheikh, S.; O'Handley, S.F.; Dunn, C.A.; Bessman, M.J. Identification and characterization of the nudix hydrolase from the archaeon, Methanococcus jannaschii, as a highly specific ADP-ribose pyrophosphatase (1998), J. Biol. Chem., 273, 20924-20928.
[Kim 1998] Kim, J.S.; Kim, W.Y.; Rho, H.W.; Park, J.W.; Park, B.H.; Han, M.K.; Kim, U.H.; Kim, H.R. Purification and characterization of adenosine diphosphate ribose pyrophosphatase from human erythrocytes (1998), Int. J. Biochem. Cell Biol., 30, 629-638.
[Fernandez 1996] Fernandez, A.; Ribeiro, J.M.; Costas, M.J.; Pinto, R.M.; Canales, J.; Cameselle, J.C. Specific ADP-ribose pyrophosphatase from Artemia cysts and rat liver: effects of nitroprusside, fluoride and ionic strength (1996), Biochim. Biophys. Acta, 1290, 121-127.
[Canales 1995] Canales, J.; Pinto, R.M.; Costas, M.J.; Hernandez, M.T.; Miro, A.; Bernet, D.; Fernandez, A.; Cameselle, J.C. Rat liver nucleoside diphosphosugar or diphosphoalcohol pyrophosphatase different from nucleotide pyrophosphatase or phosphodiesterase I: substrate specificities of Mg2+- and/or Mn2+-depeneent hydrolases acting on ADP-ribose (1995), Biochim. Biophys. Acta, 1246, 167-177.
[Ribeiro 1999] Ribeiro, J.M.; Costas, M.J.; Cameselle, J.C. ADP-ribose pyrophosphatase-I partially purified from livers of rats overdosed with acetaminophen reveals enzyme inhibition in vivo reverted in vitro by dithiothreitol (1999), J. Biochem. Mol. Toxicol., 13, 171-177.
[Gasmi 1999] Gasmi, L.; Cartwright, J.L.; McLennan, A.G. Cloning, expression and characterization of YSA1H, a human adenosine 5'-diphosphosugar pyrophosphatase possessing a MutT motif (1999), Biochem. J., 344, 331-337.
[Yoshiba 2003] Yoshiba, S.; Nakagawa, N.; Masui, R.; Shibata, T.; Inoue, Y.; Yokoyama, S.; Kuramitsu, S. Overproduction, crystallization and preliminary diffraction data of ADP-ribose pyrophosphatase from Thermus thermophilus HB8 (2003), Acta Crystallogr. Sect. D, 59, 1840-1842.
[Gabelli 2002] Gabelli, S.B.; Bianchet, M.A.; Ohnishi, Y.; Ichikawa, Y.; Bessman, M.J.; Amzel, L.M. Mechanism of the Escherichia coli ADP-ribose pyrophosphatase, a Nudix hydrolase (2002), Biochemistry, 41, 9279-9285.
[Lin 2001] Lin, S.; Gasmi, L.; Xie, Y.; Ying, K.; Gu, S.; Wang, Z.; Jin, H.; Chao, Y.; Wu, C.; Zhou, Z.; Tang, R.; Mao, Y.; McLennan, A.G. Cloning, expression and characterisation of a human Nudix hydrolase specific for adenosine 5'-diphosphoribose (ADP-ribose) (2001), Biochim. Biophys. Acta, 1594, 127-135.
[Okuda 2004] Okuda, K.; Nishiyama, Y.; Morita, E.H.; Hayashi, H. Identification and characterization of NuhA, a novel Nudix hydrolase specific for ADP-ribose in the cyanobacterium Synechococcus sp. PCC 7002 (2004), Biochim. Biophys. Acta, 1699, 245-252.
[Yang 2000] Yang, H.; Slupska, M.M.; Wei, Y.F.; Tai, J.H.; Luther, W.M.; Xia, Y.R.; Shih, D.M.; Chiang, J.H.; Baikkalov, C.; Fitz-Gibbon, S.; Phan, I.T.; Conrad, A.; Miller, J.H. Cloning and characterization of a new member of nudix hydrolases from human and mouse (2000), J. Biol. Chem., 275, 8844-8853.
[Perraud 2003] Perraud, A.L.; Shen, B.; Dunn, C.A.; Rippe, K.; Smith, M.K.; Bessman, M.J.; Stoddard, B.L.; Scharenberg, A.M. NUDT9, a member of the Nudix hydrolase family, is an evolutionarily conserved mitochondrial ADP-ribose pyrophosphatase (2003), J. Biol. Chem., 278, 1794-1801.
[Yoshiba 2004] Yoshiba, S.; Ooga, T.; Nakagawa, N.; Shibata, T.; Inoue, Y.; Yokoyama, S.; Kuramitsu, S.; Masui, R. Structural insights into the Thermus thermophilus ADP-ribose pyrophosphatase mechanism via crystal structures with the bound substrate and metal (2004), J. Biol. Chem., 279, 37163-37174.
[Gabelli 2001] Gabelli, S.B.; Bianchet, M.A.; Bessman, M.J.; Amzel, L.M. The structure of ADP-ribose pyrophosphatase reveals the structural basis for the versatility of the Nudix family (2001), Nat. Struct. Biol., 8, 467-472.
[Ooga 2005] Ooga, T.; Yoshiba, S.; Nakagawa, N.; Kuramitsu, S.; Masui, R. Molecular mechanism of the Thermus thermophilus ADP-ribose pyrophosphatase from mutational and kinetic studies (2005), Biochemistry, 44, 9320-9329.
[Carloto 2006] Carloto, A.; Costas, M.J.; Cameselle, J.C.; McLennan, A.G.; Ribeiro, J.M. The specific, submicromolar-K(m) ADP-ribose pyrophosphatase purified from human placenta is enzymically indistinguishable from recombinant NUDT9 protein, including a selectivity for Mn(2+) as activating cation and increase in K(m) for ADP-ribose, both eli (2006), Biochim. Biophys. Acta, 1760, 1545-1551.
[Okuda 2005] Okuda, K.; Hayashi, H.; Nishiyama, Y. Systematic characterization of the ADP-ribose pyrophosphatase family in the Cyanobacterium Synechocystis sp. strain PCC 6803 (2005), J. Bacteriol., 187, 4984-4991.
[Ogawa 2005] Ogawa, T.; Ueda, Y.; Yoshimura, K.; Shigeoka, S. Comprehensive analysis of cytosolic Nudix hydrolases in Arabidopsis thaliana (2005), J. Biol. Chem., 280, 25277-25283.
[Yu 2007] Yu, H.N.; Song, E.K.; Yoo, S.M.; Lee, Y.R.; Han, M.K.; Yim, C.Y.; Kwak, J.Y.; Kim, J.S. Activation of NUDT5, an ADP-ribose pyrophosphatase, by nitric oxide-mediated ADP-ribosylation (2007), Biochem. Biophys. Res. Commun., 354, 764-768.
[Wakamatsu 2008] Wakamatsu, T.; Nakagawa, N.; Kuramitsu, S.; Masui, R. Structural basis for different substrate specificities of two ADP-ribose pyrophosphatases from Thermus thermophilus HB8 (2008), J. Bacteriol., 190, 1108-1117.
[Zha 2008] Zha, M.; Guo, Q.; Zhang, Y.; Yu, B.; Ou, Y.; Zhong, C.; Ding, J. Molecular mechanism of ADP-ribose hydrolysis by human NUDT5 from structural and kinetic studies (2008), J. Mol. Biol., 379, 568-578.
[Huang 2008] Huang, N.; Sorci, L.; Zhang, X.; Brautigam, C.A.; Li, X.; Raffaelli, N.; Magni, G.; Grishin, N.V.; Osterman, A.L.; Zhang, H. Bifunctional NMN adenylyltransferase/ADP-ribose pyrophosphatase: structure and function in bacterial NAD metabolism (2008), Structure, 16, 196-209.
[Ge 2007] Ge, J.; Wei, Z.; Huang, Y.; Yin, J.; Zhou, Z.; Zhong, J. AcMNPV ORF38 protein has the activity of ADP-ribose pyrophosphatase and is important for virus replication (2007), Virology, 361, 204-211.
[Ogawa 2009] Ogawa, T.; Ishikawa, K.; Harada, K.; Fukusaki, E.; Yoshimura, K.; Shigeoka, S. Overexpression of an ADP-ribose pyrophosphatase, AtNUDX2, confers enhanced tolerance to oxidative stress in Arabidopsis plants (2009), Plant J., 57, 289-301.
[Goncalves 2009] Goncalves, A.M.; Fioravanti, E.; Stelter, M.; McSweeney, S. Structure of an N-terminally truncated Nudix hydrolase DR2204 from Deinococcus radiodurans (2009), Acta Crystallogr. Sect. F, 65, 1083-1087.
[Ito 2011] Ito, R.; Sekiguchi, M.; Setoyama, D.; Nakatsu, Y.; Yamagata, Y.; Hayakawa, H. Cleavage of oxidized guanine nucleotide and ADP sugar by human NUDT5 protein (2011), J. Biochem., 149, 731-738.
[Zha 2006] Zha, M.; Zhong, C.; Peng, Y.; Hu, H.; Ding, J. Crystal structures of human NUDT5 reveal insights into the structural basis of the substrate specificity (2006), J. Mol. Biol., 364, 1021-1033.
[Okazaki 2012] Okazaki, N.; Adachi, M.; Tamada, T.; Kurihara, K.; Ooga, T.; Kamiya, N.; Kuramitsu, S.; Kuroki, R. Crystallization and preliminary neutron diffraction studies of ADP-ribose pyrophosphatase-I from Thermus thermophilus HB8 (2012), Acta Crystallogr. Sect. F, 68, 49-52.
[Ishikawa 2010] Ishikawa, K.; Yoshimura, K.; Ogawa, T.; Shigeoka, S. Distinct regulation of Arabidopsis ADP-ribose/NADH pyrophosphohydrolases, AtNUDX6 and 7, in biotic and abiotic stress responses (2010), Plant Signal. Behav., 5, 839-841.
[Karuppiah 2014] Karuppiah, V.; Thistlethwaite, A.; Dajani, R.; Warwicker, J.; Derrick, J.P. Structure and mechanism of the bifunctional CinA enzyme from Thermus thermophilus (2014), J. Biol. Chem., 289, 33187-33197.
[Cabezas 2015] Cabezas, A.; Ribeiro, J.; Rodrigues, J.; Lopez-Villamizar, I.; Fernandez, A.; Canales, J.; Pinto, R.; Costas, M.; Cameselle, J. Molecular bases of catalysis and ADP-ribose preference of human Mn2+-dependent adpribose/CDP-alcohol diphosphatase and conversion by mutagenesis to a preferential cyclic ADP-ribose phosphohydrolase (2015), PLoS ONE, 10, e0118680.
[Rodrigues 2012] Rodrigues, J.; Fernandez, A.; Canales, J.; Cabezas, A.; Ribeiro, J.; Costas, M.; Cameselle, J. Characterization of Danio rerio Mn2+-dependent ADP-ribose/CDP-alcohol diphosphatase, the structural prototype of the ADPRibase-Mn-like protein family (2012), PLoS ONE, 7, e42249.
[Rafty 2002] Rafty, L.A.; Schmidt, M.T.; Perraud, A.L.; Scharenberg, A.M.; Denu, J.M. Analysis of O-acetyl-ADP-ribose as a target for Nudix ADP-ribose hydrolases (2002), J. Biol. Chem., 277, 47114-47122.
[Arimori 2011] Arimori, T.; Tamaoki, H.; Nakamura, T.; Kamiya, H.; Ikemizu, S.; Takagi, Y.; Ishibashi, T.; Harashima, H.; Sekiguchi, M.; Yamagata, Y. Diverse substrate recognition and hydrolysis mechanisms of human NUDT5 (2011), Nucleic Acids Res., 39, 8972-8983.
[Furuike 2016] Furuike, Y.; Akita, Y.; Miyahara, I.; Kamiya, N. ADP-ribose pyrophosphatase reaction in crystalline state conducted by consecutive binding of two manganese (II) ions as cofactors (2016), Biochemistry, 55, 1801-1812 .
[Njuguna 2019] Njuguna, E.; Coussens, E.G.; Neyt, P.; Aesaert, S.; Storme, V.; Demuynck, K.; Vanhaeren, H.; Dhondt, S.; van Haver, Y.; Paul, L.; Inze, D.; Nelissen, H.; van Lijsebettens, M. Functional analysis of Arabidopsis and maize transgenic lines overexpressing the ADP-ribose/NADH pyrophosphohydrolase, AtNUDX7 (2019), Int. J. Dev. Biol., 63, 45-55 .
[Ribeiro 2018] Ribeiro, J.M.; Canales, J.; Cabezas, A.; Rodrigues, J.R.; Pinto, R.M.; Lopez-Villamizar, I.; Costas, M.J.; Cameselle, J.C. Specific cyclic ADP-ribose phosphohydrolase obtained by mutagenic engineering of Mn2+-dependent ADP-ribose/CDP-alcohol diphosphatase (2018), Sci. Rep., 8, 1036 .
[Debar 2023] Debar, L.; Ishak, L.; Moretton, A.; Anoosheh, S.; Morel, F.; Jenninger, L.; Garreau-Balandier, I.; Vernet, P.; Hofer, A.; van den Wildenberg, S.; Farge, G. NUDT6 and NUDT9, two mitochondrial members of the NUDIX family, have distinct hydrolysis activities (2023), Mitochondrion, 71, 93-103.